Regulon: pyrR regulon
Species: Bacillus subtilis 168
Database: SubtiWiki
Description: transcriptional termination protein with minor uracil phosphoribosyltransferase activity
Regulator gene: transcriptional attenuator and uracil phosphoribosyltransferase activity
Function: regulation of pyrimidine biosynthesis
Locus: BSU_15470

Repressed targets (10):
Operon pyrR-pyrP-pyrB-pyrC-pyrAA-pyrAB-pyrK-pyrD-pyrF-pyrE
  - pyrR (BSU_15470), transcriptional termination protein with minor uracil phosphoribosyltransferase activity: termination
  - pyrP (BSU_15480), uracil permease: termination
  - pyrB (BSU_15490), aspartate carbamoyltransferase: termination
  - pyrC (BSU_15500), dihydroorotase: termination
  - pyrAA (BSU_15510), carbamoyl-phosphate synthetase (glutaminase subunit): termination
  - pyrAB (BSU_15520), carbamoyl-P synthetase (catalytic subunit): termination
  - pyrK (BSU_15530), dihydroorotic acid dehydrogenase (electron transfer subunit): termination
  - pyrD (BSU_15540), dihydroorotic acid dehydrogenase (catalytic subunit): termination
  - pyrF (BSU_15550), orotidine-5-phosphate decarboxylase: termination
  - pyrE (BSU_15560), orotate phosphoribosyltransferase: termination
